bolA regulon
Escherichia coli K-12 MG1655, CoryneRegNet 7

Regulator gene: b0435, DNA-binding transcriptional dual regulator BolA

Targets (2):
- dacC (b0839), D-alanyl-D-alanine carboxypeptidase DacC: experimental (RegulonDB)
- ampC (b4150), beta-lactamase: experimental (RegulonDB)
